Equation: 4 porphobilinogen + H2O = hydroxymethylbilane + 4 NH4(+)
Left side:
- 4 x porphobilinogen [porphobilinogen(1−)]: CHEBI:58126; formula C10H13N2O4, charge -1; SMILES [NH3+]Cc1[nH]cc(CCC(=O)[O-])c1CC(=O)[O-]
- H2O [water]: CHEBI:15377; formula H2O, charge 0; SMILES O
Right side:
- hydroxymethylbilane [preuroporphyrinogen(8−)]: CHEBI:57845; formula C40H38N4O17, charge -8; SMILES O=C([O-])CCc1c[nH]c(Cc2[nH]c(Cc3[nH]c(Cc4[nH]c(CO)c(CC(=O)[O-])c4CCC(=O)[O-])c(CC(=O)[O-])c3CCC(=O)[O-])c(CC(=O)[O-])c2CCC(=O)[O-])c1CC(=O)[O-]
- 4 x NH4(+) [ammonium]: CHEBI:28938; formula H4N, charge 1; SMILES [NH4+]
Reaction SMILES (left to right): [NH3+]CC1=C(CC(=O)[O-])C(CCC(=O)[O-])=CN1.[NH3+]CC1=C(CC(=O)[O-])C(CCC(=O)[O-])=CN1.[NH3+]CC1=C(CC(=O)[O-])C(CCC(=O)[O-])=CN1.[NH3+]CC1=C(CC(=O)[O-])C(CCC(=O)[O-])=CN1.[H]O[H]>>O=C([O-])CCC1=CNC(CC2=C(CCC(=O)[O-])C(CC(=O)[O-])=C(CC3=C(CCC(=O)[O-])C(CC(=O)[O-])=C(CC4=C(CCC(=O)[O-])C(CC(=O)[O-])=C(CO)N4)N3)N2)=C1CC(=O)[O-].[H][N+]([H])([H])[H].[H][N+]([H])([H])[H].[H][N+]([H])([H])[H].[H][N+]([H])([H])[H]
Status: approved, chemically balanced.

- Lysinibacillus sphaericus (strain C3-41): hemC (B1HVD6; by sequence model)
- Macrococcoides caseolyticum (strain JCSC5402) (Macrococcus caseolyticus): hemC (B9E743; by sequence model)
- Mannheimia succiniciproducens (strain KCTC 0769BP / MBEL55E): hemC (Q65VX7; by sequence model)
- Maridesulfovibrio salexigens (strain ATCC 14822 / DSM 2638 / NCIMB 8403 / VKM B-1763) (Desulfovibrio salexigens): hemC (C6BYB7; by sequence model)
- Marinobacter nauticus (strain ATCC 700491 / DSM 11845 / VT8) (Marinobacter aquaeolei): hemC (A1TXW9; by sequence model)
- Mesorhizobium japonicum (strain LMG 29417 / CECT 9101 / MAFF 303099) (Mesorhizobium loti (strain MAFF 303099)): hemC (Q98EI7; by sequence model)
- Metallosphaera sedula (strain ATCC 51363 / DSM 5348 / JCM 9185 / NBRC 15509 / TH2): hemC (A4YD92; by sequence model)
- Methanocaldococcus jannaschii (strain ATCC 43067 / DSM 2661 / JAL-1 / JCM 10045 / NBRC 100440) (Methanococcus jannaschii): hemC (Q57989)
- Methanocella arvoryzae (strain DSM 22066 / NBRC 105507 / MRE50): hemC (Q0W5T2; by sequence model)
- Methanococcoides burtonii (strain DSM 6242 / NBRC 107633 / OCM 468 / ACE-M): hemC (Q12WM8; by sequence model)
- Methanopyrus kandleri (strain AV19 / DSM 6324 / JCM 9639 / NBRC 100938): hemC (Q8TXC8; by sequence model)
- Methanosarcina acetivorans (strain ATCC 35395 / DSM 2834 / JCM 12185 / C2A): hemC (Q8TT56; by sequence model)
- Methanosarcina barkeri (strain Fusaro / DSM 804): hemC (Q46CH0; by sequence model)
- Methanosarcina mazei (strain ATCC BAA-159 / DSM 3647 / Goe1 / Go1 / JCM 11833 / OCM 88) (Methanosarcina frisia): hemC (Q8PW57; by sequence model)
- Methanothermobacter thermautotrophicus (strain ATCC 29096 / DSM 1053 / JCM 10044 / NBRC 100330 / Delta H) (Methanobacterium thermoautotrophicum): hemC (O26960)
- Methylobacillus flagellatus (strain ATCC 51484 / DSM 6875 / VKM B-1610 / KT): hemC (Q1GXA1; by sequence model)
- Methylococcus capsulatus (strain ATCC 33009 / NCIMB 11132 / Bath): hemC (Q602K3; by sequence model)
- Micrococcus luteus (strain ATCC 4698 / DSM 20030 / JCM 1464 / CCM 169 / CCUG 5858 / IAM 1056 / NBRC 3333 / NCIMB 9278 / NCTC 2665 / VKM Ac-2230) (Micrococcus lysodeikticus): hemC (C5CB88; by sequence model)
- Moorella thermoacetica (strain ATCC 39073 / JCM 9320): hemC (Q2RJ26; by sequence model)
- Mus musculus (Mouse): Hmbs (P22907; physiological direction left-to-right; by similarity)
- Mycobacterium avium (strain 104): hemC (A0QLI0; by sequence model)
- Mycobacterium bovis (strain ATCC BAA-935 / AF2122/97): hemC (P64337)
- Mycobacterium bovis (strain BCG / Pasteur 1173P2): hemC (A1KFY6; by sequence model)
- Mycobacterium bovis (strain BCG / Tokyo 172 / ATCC 35737 / TMC 1019): hemC (C1AKJ0; by sequence model)
- Mycobacterium leprae (strain TN): hemC (Q49808)
- Mycobacterium marinum (strain ATCC BAA-535 / M): hemC (B2HRJ2; by sequence model)
- Mycobacterium tuberculosis (strain ATCC 25177 / H37Ra): hemC (A5TZP0; by sequence model)
- Mycobacterium tuberculosis (strain ATCC 25618 / H37Rv): hemC (P9WMP3)
- Mycobacterium tuberculosis (strain CDC 1551 / Oshkosh): hemC (P9WMP2)
- Mycobacterium ulcerans (strain Agy99): hemC (A0PW29; by sequence model)
- Mycobacteroides abscessus (strain ATCC 19977 / DSM 44196 / CCUG 20993 / CIP 104536 / JCM 13569 / NCTC 13031 / TMC 1543 / L948) (Mycobacterium abscessus): hemC (B1MHI5; by sequence model)
- Mycolicibacterium gilvum (strain PYR-GCK) (Mycobacterium gilvum (strain PYR-GCK)): hemC (A4T340; by sequence model)
- Mycolicibacterium paratuberculosis (strain ATCC BAA-968 / K-10) (Mycobacterium paratuberculosis): hemC (Q73SS0; by sequence model)
- Mycolicibacterium vanbaalenii (strain DSM 7251 / JCM 13017 / BCRC 16820 / KCTC 9966 / NRRL B-24157 / PYR-1) (Mycobacterium vanbaalenii): hemC (A1T3D3; by sequence model)
- Myxococcus xanthus (strain DK1622): hemC (Q1D8Z8; by sequence model)
- Natranaerobius thermophilus (strain ATCC BAA-1301 / DSM 18059 / JW/NM-WN-LF): hemC (B2A1G7; by sequence model)
- Neisseria meningitidis serogroup A / serotype 4A (strain DSM 15465 / Z2491): hemC (Q9JVS4)
- Neisseria meningitidis serogroup B (strain ATCC BAA-335 / MC58): hemC (Q9K0P6)
- Neurospora crassa (strain ATCC 24698 / 74-OR23-1A / CBS 708.71 / DSM 1257 / FGSC 987): pda-1 (Q6MW51)
- Nitratidesulfovibrio vulgaris (strain ATCC 29579 / DSM 644 / CCUG 34227 / NCIMB 8303 / VKM B-1760 / Hildenborough) (Desulfovibrio vulgaris): hemC (Q72AV0; by sequence model)
- Nitratidesulfovibrio vulgaris (strain DP4) (Desulfovibrio vulgaris): hemC (A1VCX6; by sequence model)
- Nitratidesulfovibrio vulgaris (strain DSM 19637 / Miyazaki F) (Desulfovibrio vulgaris): hemC (B8DKW2; by sequence model)
- Nitratiruptor sp. (strain SB155-2): hemC (A6Q3S1; by sequence model)
- Nitrobacter hamburgensis (strain DSM 10229 / NCIMB 13809 / X14): hemC (Q1QQP5; by sequence model)
- Nitrobacter winogradskyi (strain ATCC 25391 / DSM 10237 / CIP 104748 / NCIMB 11846 / Nb-255): hemC (Q3SVF3; by sequence model)
- Nitrosomonas europaea (strain ATCC 19718 / CIP 103999 / KCTC 2705 / NBRC 14298): hemC (Q82WS2; by sequence model)
- Nitrosopumilus maritimus (strain SCM1): hemC (A9A1A1; by sequence model)
- Nocardia farcinica (strain IFM 10152): hemC (Q5YP70; by sequence model)
- Nostoc sp. (strain PCC 7120 / SAG 25.82 / UTEX 2576): hemC (Q8YVU6)
- Oceanobacillus iheyensis (strain DSM 14371 / CIP 107618 / JCM 11309 / KCTC 3954 / HTE831): hemC (Q8CXC0; by sequence model)
- Oleidesulfovibrio alaskensis (strain ATCC BAA-1058 / DSM 17464 / G20) (Desulfovibrio alaskensis): hemC (Q30Y29; by sequence model)
- Orientia tsutsugamushi (strain Boryong) (Rickettsia tsutsugamushi): hemC (A5CDH4; by sequence model)
- Orientia tsutsugamushi (strain Ikeda) (Rickettsia tsutsugamushi): hemC (B3CUP9; by sequence model)
- Oryza sativa subsp. japonica (Rice): HEMC (Q6H6D2)
- Paenibacillus macerans (Bacillus macerans): hemC (O69110)
- Paraburkholderia phymatum (strain DSM 17167 / CIP 108236 / LMG 21445 / STM815) (Burkholderia phymatum): hemC (B2JEN9; by sequence model)
- Paraburkholderia phytofirmans (strain DSM 17436 / LMG 22146 / PsJN) (Burkholderia phytofirmans): hemC (B2T1D1; by sequence model)
- Paracoccus denitrificans (strain Pd 1222): hemC (A1B853; by sequence model)
- Parasynechococcus marenigrum (strain WH8102): hemC (Q7U5C2; by sequence model)
- Pasteurella multocida (strain Pm70): hemC (Q9CK24)
- Pectobacterium atrosepticum (strain SCRI 1043 / ATCC BAA-672) (Erwinia carotovora subsp. atroseptica): hemC (Q6CZG3; by sequence model)
- Pectobacterium carotovorum subsp. carotovorum (strain PC1): hemC (C6DHC2; by sequence model)
- Pelobacter propionicus (strain DSM 2379 / NBRC 103807 / OttBd1): hemC (A1AUE7; by sequence model)
- Pelodictyon phaeoclathratiforme (strain DSM 5477 / BU-1): hemC (B4SFI2; by sequence model)
- Pelotomaculum thermopropionicum (strain DSM 13744 / JCM 10971 / SI): hemC (A5D3L5; by sequence model)
- Phenylobacterium zucineum (strain HLK1): hemC (B4RC21; by sequence model)
- Photorhabdus laumondii subsp. laumondii (strain DSM 15139 / CIP 105565 / TT01) (Photorhabdus luminescens subsp. laumondii): hemC (Q7MYN1; by sequence model)
- Picrophilus torridus (strain ATCC 700027 / DSM 9790 / JCM 10055 / NBRC 100828 / KAW 2/3): hemC (Q6L2G8; by sequence model)
- Pisum sativum (Garden pea) (Lathyrus oleraceus): HEMC (Q43082)
- Prochlorococcus marinus (strain AS9601): hemC (A2BPX7; by sequence model)
- Prochlorococcus marinus (strain MIT 9211): hemC (A9BEB6; by sequence model)
- Prochlorococcus marinus (strain MIT 9215): hemC (A8G3L1; by sequence model)
- Prochlorococcus marinus (strain MIT 9301): hemC (A3PBM0; by sequence model)
- Prochlorococcus marinus (strain MIT 9303): hemC (A2C7L8; by sequence model)
- Prochlorococcus marinus (strain MIT 9312): hemC (Q31C38; by sequence model)
- Prochlorococcus marinus (strain MIT 9313): hemC (Q7V697; by sequence model)
- Prochlorococcus marinus (strain MIT 9515): hemC (A2BVF7; by sequence model)
- Prochlorococcus marinus (strain NATL1A): hemC (A2C0V4; by sequence model)
- Prochlorococcus marinus (strain NATL2A): hemC (Q46GS7; by sequence model)
- Prochlorococcus marinus (strain SARG / CCMP1375 / SS120): hemC (Q7VD89; by sequence model)
- Prochlorococcus marinus subsp. pastoris (strain CCMP1986 / NIES-2087 / MED4): hemC (Q7V2I1; by sequence model)
- Prosthecochloris aestuarii (strain DSM 271 / SK 413): hemC (B4S922; by sequence model)
- Proteus mirabilis: hemC (Q59684)
- Proteus mirabilis (strain HI4320): hemC (B4F1X3; by sequence model)
- Pseudoalteromonas atlantica (strain T6c / ATCC BAA-1087): hemC (Q15Z15; by sequence model)
- Pseudomonas aeruginosa (strain ATCC 15692 / DSM 22644 / CIP 104116 / JCM 14847 / LMG 12228 / 1C / PRS 101 / PAO1): hemC (Q60169)
- Pseudomonas aeruginosa (strain LESB58): hemC (B7V5F0; by sequence model)
- Pseudomonas aeruginosa (strain UCBPP-PA14): hemC (Q02EA3; by sequence model)
- Pseudomonas entomophila (strain DSM 28517 / CCUG 61470 / CECT 7985 / L48): hemC (Q1I316; by sequence model)
- Pseudomonas fluorescens (strain ATCC BAA-477 / NRRL B-23932 / Pf-5): hemC (Q4K3X3; by sequence model)
- Pseudomonas fluorescens (strain Pf0-1): hemC (Q3K4T0; by sequence model)
- Pseudomonas fluorescens (strain SBW25): hemC (C3K424; by sequence model)
- Pseudomonas paraeruginosa (strain DSM 24068 / PA7) (Pseudomonas aeruginosa (strain PA7)): hemC (A6VE37; by sequence model)
- Pseudomonas putida (strain ATCC 47054 / DSM 6125 / CFBP 8728 / NCIMB 11950 / KT2440): hemC (Q88RE5; by sequence model)
- Pseudomonas putida (strain ATCC 700007 / DSM 6899 / JCM 31910 / BCRC 17059 / LMG 24140 / F1): hemC (A5VWX3; by sequence model)
- Pseudomonas putida (strain GB-1): hemC (B0KH05; by sequence model)
- Pseudomonas putida (strain W619): hemC (B1J1V2; by sequence model)
- Pseudomonas syringae pv. syringae (strain B728a): hemC (Q500N6; by sequence model)
- Pseudomonas syringae pv. tomato (strain ATCC BAA-871 / DC3000): hemC (Q88B91; by sequence model)
- Psychromonas ingrahamii (strain DSM 17664 / CCUG 51855 / 37): hemC (A1T0R0; by sequence model)
- Pyrobaculum aerophilum (strain ATCC 51768 / DSM 7523 / JCM 9630 / CIP 104966 / NBRC 100827 / IM2): hemC (Q8ZYW7; by sequence model)
- Pyrobaculum arsenaticum (strain DSM 13514 / JCM 11321 / PZ6): hemC (A4WN24; by sequence model)
- Pyrobaculum calidifontis (strain DSM 21063 / JCM 11548 / VA1): hemC (A3MWV7; by sequence model)
- Pyrobaculum islandicum (strain DSM 4184 / JCM 9189 / GEO3): hemC (A1RQK2; by sequence model)
- Pyrobaculum neutrophilum (strain DSM 2338 / JCM 9278 / NBRC 100436 / V24Sta) (Thermoproteus neutrophilus): hemC (B1YDP0; by sequence model)
- Ralstonia nicotianae (strain ATCC BAA-1114 / GMI1000) (Ralstonia solanacearum): hemC (Q8XWW3; by sequence model)
- Rhizobium meliloti (strain 1021) (Ensifer meliloti) (Sinorhizobium meliloti): hemC (Q92LH7; by sequence model)
- Rhodopirellula baltica (strain DSM 10527 / NCIMB 13988 / SH1): hemC (Q7UPN0; by sequence model)
- Rickettsia africae (strain ESF-5): hemC (C3PNS9; by sequence model)
- Rickettsia akari (strain Hartford): hemC (A8GNR5; by sequence model)
- Rickettsia bellii (strain OSU 85-389): hemC (A8GXC8; by sequence model)
- Rickettsia bellii (strain RML369-C): hemC (Q1RJN7; by sequence model)
- Rickettsia canadensis (strain McKiel): hemC (A8EYJ9; by sequence model)
- Rickettsia conorii (strain ATCC VR-613 / Malish 7): hemC (Q92HR5; by sequence model)
- Rickettsia felis (strain ATCC VR-1525 / URRWXCal2) (Rickettsia azadi): hemC (Q4ULA5; by sequence model)
- Rickettsia massiliae (strain Mtu5): hemC (A8F1Y8; by sequence model)
- Rickettsia peacockii (strain Rustic): hemC (C4K265; by sequence model)
- Rickettsia prowazekii (strain Madrid E): hemC (Q9ZD77)
- Rickettsia rickettsii (strain Iowa): hemC (B0BY00; by sequence model)
- Rickettsia rickettsii (strain Sheila Smith): hemC (A8GSI6; by sequence model)
- Rickettsia typhi (strain ATCC VR-144 / Wilmington): hemC (Q68WR3; by sequence model)
- Roseiflexus castenholzii (strain DSM 13941 / HLO8): hemC (A7NKU8; by sequence model)
- Roseiflexus sp. (strain RS-1): hemC (A5UU37; by sequence model)
- Rubrobacter xylanophilus (strain DSM 9941 / JCM 11954 / NBRC 16129 / PRD-1): hemC (Q1AUK3; by sequence model)
- Ruminiclostridium cellulolyticum (strain ATCC 35319 / DSM 5812 / JCM 6584 / H10) (Clostridium cellulolyticum): hemC (B8I0Q8; by sequence model)
- Ruminiclostridium josui (Clostridium josui): hemC (Q59293)
- Ruthia magnifica subsp. Calyptogena magnifica: hemC (A1AX51; by sequence model)
- Saccharolobus islandicus (strain L.S.2.15 / Lassen #1) (Sulfolobus islandicus): hemC (C3MJ21; by sequence model)
- Saccharolobus islandicus (strain M.14.25 / Kamchatka #1) (Sulfolobus islandicus): hemC (C3MYD9; by sequence model)
- Saccharolobus islandicus (strain M.16.27) (Sulfolobus islandicus): hemC (C3MZR8; by sequence model)
- Saccharolobus islandicus (strain M.16.4 / Kamchatka #3) (Sulfolobus islandicus): hemC (C4KIZ9; by sequence model)
- Saccharolobus islandicus (strain Y.G.57.14 / Yellowstone #1) (Sulfolobus islandicus): hemC (C3N841; by sequence model)
- Saccharolobus islandicus (strain Y.N.15.51 / Yellowstone #2) (Sulfolobus islandicus): hemC (C3NF70; by sequence model)
- Saccharolobus solfataricus (strain ATCC 35092 / DSM 1617 / JCM 11322 / P2) (Sulfolobus solfataricus): hemC (Q980U4; by sequence model)
- Saccharomyces cerevisiae (strain ATCC 204508 / S288c) (Baker's yeast): HEM3 (P28789; physiological direction left-to-right; curator inference; PMID:1508149)
- Salmonella arizonae (strain ATCC BAA-731 / CDC346-86 / RSK2980): hemC (A9MJ10; by sequence model)
- Salmonella dublin (strain CT_02021853): hemC (B5FN93; by sequence model)
- Salmonella paratyphi A (strain AKU_12601): hemC (B5BIU8; by sequence model)
- Salmonella paratyphi A (strain ATCC 9150 / SARB42): hemC (Q5PKL7; by sequence model)
- Salmonella paratyphi C (strain RKS4594): hemC (C0Q3B3; by sequence model)
- Salmonella schwarzengrund (strain CVM19633): hemC (B4TNV3; by sequence model)
- Salmonella typhi: hemC (P0A1Q9)
- Salmonella typhimurium (strain LT2 / SGSC1412 / ATCC 700720): hemC (P0A1Q8)
- Schizosaccharomyces pombe (strain 972 / ATCC 24843) (Fission yeast): hem3 (Q09899)
- Serratia proteamaculans (strain 568): hemC (A8G848; by sequence model)
- Shewanella baltica (strain OS155 / ATCC BAA-1091): hemC (A3D9Q4; by sequence model)
- Shewanella baltica (strain OS185): hemC (A6WTG0; by sequence model)
- Shewanella baltica (strain OS195): hemC (A9L5G0; by sequence model)
- Shewanella baltica (strain OS223): hemC (B8E879; by sequence model)
- Shewanella frigidimarina (strain NCIMB 400): hemC (Q088L3; by sequence model)
- Shewanella halifaxensis (strain HAW-EB4): hemC (B0TJ54; by sequence model)
- Shewanella oneidensis (strain ATCC 700550 / JCM 31522 / CIP 106686 / LMG 19005 / NCIMB 14063 / MR-1): hemC (Q8E9H0; by sequence model)
- Shewanella pealeana (strain ATCC 700345 / ANG-SQ1): hemC (A8GZG4; by sequence model)
- Shewanella putrefaciens (strain CN-32 / ATCC BAA-453): hemC (A4YBG2; by sequence model)
- Shewanella sediminis (strain HAW-EB3): hemC (A8G0W4; by sequence model)
- Shewanella sp. (strain ANA-3): hemC (A0KS60; by sequence model)
- Shewanella sp. (strain MR-4): hemC (Q0HN99; by sequence model)
- Shewanella sp. (strain MR-7): hemC (Q0HQI7; by sequence model)
- Shewanella sp. (strain W3-18-1): hemC (A1RPD7; by sequence model)
- Shewanella woodyi (strain ATCC 51908 / MS32): hemC (B1KQC6; by sequence model)
- Shigella flexneri: hemC (Q83PH4; by sequence model)
- Shouchella clausii (strain KSM-K16) (Alkalihalobacillus clausii): hemC (Q5WEP5; by sequence model)
- Sorangium cellulosum (strain So ce56) (Polyangium cellulosum (strain So ce56)): hemC (A9FDP9; by sequence model)
- Sphingopyxis alaskensis (strain DSM 13593 / LMG 18877 / RB2256) (Sphingomonas alaskensis): hemC (Q1GP41; by sequence model)
- Staphylococcus aureus (strain COL): hemC (Q5HFA2; by sequence model)
- Staphylococcus aureus (strain JH1): hemC (A6U2D8; by sequence model)
- Staphylococcus aureus (strain JH9): hemC (A5ITJ5; by sequence model)
- Staphylococcus aureus (strain MRSA252): hemC (Q6GG35; by sequence model)
- Staphylococcus aureus (strain MSSA476): hemC (Q6G8Q5; by sequence model)
- Staphylococcus aureus (strain MW2): hemC (Q8NW74; by sequence model)
- Staphylococcus aureus (strain Mu3 / ATCC 700698): hemC (A7X391; by sequence model)
- Staphylococcus aureus (strain Mu50 / ATCC 700699): hemC (P64340; by sequence model)
- Staphylococcus aureus (strain N315): hemC (P64341; by sequence model)
- Staphylococcus aureus (strain NCTC 8325 / PS 47): hemC (O34090)
- Staphylococcus aureus (strain Newman): hemC (A6QHK4; by sequence model)
- Staphylococcus aureus (strain USA300 / TCH1516): hemC (A8Z2J1; by sequence model)
- Staphylococcus aureus (strain USA300): hemC (Q2FG66; by sequence model)
- Staphylococcus aureus (strain bovine RF122 / ET3-1): hemC (Q2YTB9; by sequence model)
- Staphylococcus carnosus (strain TM300): hemC (B9DNE1; by sequence model)
- Staphylococcus epidermidis (strain ATCC 12228 / FDA PCI 1200): hemC (Q8CNY8; by sequence model)
- Staphylococcus epidermidis (strain ATCC 35984 / DSM 28319 / BCRC 17069 / CCUG 31568 / BM 3577 / RP62A): hemC (Q5HNN3; by sequence model)
- Staphylococcus haemolyticus (strain JCSC1435): hemC (Q4L709; by sequence model)
- Staphylococcus saprophyticus subsp. saprophyticus (strain ATCC 15305 / DSM 20229 / NCIMB 8711 / NCTC 7292 / S-41): hemC (Q49YA2; by sequence model)
- Stenotrophomonas maltophilia (strain K279a): hemC (B2FI06; by sequence model)
- Stenotrophomonas maltophilia (strain R551-3): hemC (B4SJT8; by sequence model)
- Streptococcus sanguinis (strain SK36): hemC (A3CL78; by sequence model)
- Streptomyces avermitilis (strain ATCC 31267 / DSM 46492 / JCM 5070 / NBRC 14893 / NCIMB 12804 / NRRL 8165 / MA-4680): hemC1 (Q82E76); hemC2 (Q82P95)
- Streptomyces coelicolor (strain ATCC BAA-471 / A3(2) / M145): hemC2 (Q9KY00); hemC1 (Q9WX16)
- Sulfurimonas denitrificans (strain ATCC 33889 / DSM 1251) (Thiomicrospira denitrificans (strain ATCC 33889 / DSM 1251)): hemC (Q30S90; by sequence model)
- Sulfurisphaera tokodaii (strain DSM 16993 / JCM 10545 / NBRC 100140 / 7) (Sulfolobus tokodaii): hemC (Q976H1; by sequence model)
- Sulfurovum sp. (strain NBC37-1): hemC (A6Q7Y4; by sequence model)
- Synechococcus elongatus (strain ATCC 33912 / PCC 7942 / FACHB-805) (Anacystis nidulans R2): hemC (Q31PM2; by sequence model)
- Synechococcus sp. (strain CC9311): hemC (Q0I8I3; by sequence model)
- Synechococcus sp. (strain CC9605): hemC (Q3ALS9; by sequence model)
- Synechococcus sp. (strain CC9902): hemC (Q3AWQ4; by sequence model)
- Synechococcus sp. (strain RCC307): hemC (A5GSE0; by sequence model)
- Synechocystis sp. (strain ATCC 27184 / PCC 6803 / Kazusa): hemC (P73660)
- Syntrophobacter fumaroxidans (strain DSM 10017 / MPOB): hemC (A0LN73; by sequence model)
- Syntrophomonas wolfei subsp. wolfei (strain DSM 2245B / Goettingen): hemC (Q0AZ43; by sequence model)
- Syntrophotalea carbinolica (strain DSM 2380 / NBRC 103641 / GraBd1) (Pelobacter carbinolicus): hemC (Q3A009; by sequence model)
- Syntrophus aciditrophicus (strain SB): hemC (Q2LQU2; by sequence model)
- Thermobifida fusca (strain YX): hemC (Q47LA7; by sequence model)
- Thermoplasma acidophilum (strain ATCC 25905 / DSM 1728 / JCM 9062 / NBRC 15155 / AMRC-C165): hemC (Q9HKM5)
- Thermoplasma volcanium (strain ATCC 51530 / DSM 4299 / JCM 9571 / NBRC 15438 / GSS1): hemC (Q97B26; by sequence model)
- Thermosynechococcus vestitus (strain NIES-2133 / IAM M-273 / BP-1): hemC (Q8DIE4; by sequence model)
- Thermus thermophilus (strain ATCC 27634 / DSM 579 / HB8): hemC (Q5SLE8; by sequence model)
- Thermus thermophilus (strain ATCC BAA-163 / DSM 7039 / HB27): hemC (Q72H57; by sequence model)
- Thioalkalivibrio sulfidiphilus (strain HL-EbGR7): hemC (B8GSU8; by sequence model)
- Thiobacillus denitrificans (strain ATCC 25259 / T1): hemC (Q3SFT5; by sequence model)
- Trichlorobacter lovleyi (strain ATCC BAA-1151 / DSM 17278 / SZ) (Geobacter lovleyi): hemC (B3E2H7; by sequence model)
- Vesicomyosocius okutanii subsp. Calyptogena okutanii (strain HA): hemC (A5CW34; by sequence model)
- Vibrio atlanticus (strain LGP32) (Vibrio splendidus (strain Mel32)): hemC (B7VMD9; by sequence model)
- Vibrio campbellii (strain ATCC BAA-1116): hemC (A7MXU9; by sequence model)
- Vibrio cholerae serotype O1 (strain ATCC 39315 / El Tor Inaba N16961): hemC (Q9KVM1)
- Vibrio parahaemolyticus serotype O3:K6 (strain RIMD 2210633): hemC (Q87KI9; by sequence model)
- Vibrio vulnificus (strain CMCP6): hemC (Q8DD85; by sequence model)
- Vibrio vulnificus (strain YJ016): hemC (Q7MQC7; by sequence model)
- Wolbachia sp. subsp. Drosophila simulans (strain wRi): hemC (C0R2M3; by sequence model)
- Wolinella succinogenes (strain ATCC 29543 / DSM 1740 / CCUG 13145 / JCM 31913 / LMG 7466 / NCTC 11488 / FDC 602W) (Vibrio succinogenes): hemC (Q7M8L2; by sequence model)
- Xanthomonas campestris pv. campestris (strain 8004): hemC (Q4UYZ4; by sequence model)
- Xanthomonas campestris pv. campestris (strain ATCC 33913 / DSM 3586 / NCPPB 528 / LMG 568 / P 25): hemC (Q8P536; by sequence model)
- Xanthomonas campestris pv. campestris (strain B100): hemC (B0RNI9; by sequence model)
- Xanthomonas citri pv. citri (strain 306): hemC (Q8PPR3; by sequence model)
- Xanthomonas euvesicatoria pv. vesicatoria (strain 85-10) (Xanthomonas campestris pv. vesicatoria): hemC (Q3BXV3; by sequence model)
- Xanthomonas oryzae pv. oryzae (strain KACC10331 / KXO85): hemC (Q5GVL2; by sequence model)
- Xanthomonas oryzae pv. oryzae (strain MAFF 311018): hemC (Q2NYU4; by sequence model)
- Xanthomonas oryzae pv. oryzae (strain PXO99A): hemC (B2SMV3; by sequence model)
- Xylella fastidiosa (strain 9a5c): hemC (Q9PCX7)
- Xylella fastidiosa (strain M12): hemC (B0U2W8; by sequence model)
- Xylella fastidiosa (strain M23): hemC (B2I5K8; by sequence model)
- Xylella fastidiosa (strain Temecula1 / ATCC 700964): hemC (Q87CC9; by sequence model)
- Yarrowia lipolytica (strain CLIB 122 / E 150) (Yeast) (Candida lipolytica): HEM3 (Q6C097)
- Yersinia enterocolitica serotype O:8 / biotype 1B (strain NCTC 13174 / 8081): hemC (A1JI86; by sequence model)
- Yersinia intermedia: hemC (P30527)
- Yersinia pestis: hemC (P46355)
- Yersinia pestis (strain Pestoides F): hemC (A4TRA8; by sequence model)
- Yersinia pestis bv. Antiqua (strain Angola): hemC (A9R8K0; by sequence model)
- Yersinia pestis bv. Antiqua (strain Antiqua): hemC (Q1CBN1; by sequence model)
- Yersinia pestis bv. Antiqua (strain Nepal516): hemC (Q1CNI3; by sequence model)
- Yersinia pseudotuberculosis serotype I (strain IP32953): hemC (Q66G00; by sequence model)
- Yersinia pseudotuberculosis serotype IB (strain PB1/+): hemC (B2K065; by sequence model)
- Yersinia pseudotuberculosis serotype O:1b (strain IP 31758): hemC (A7FD67; by sequence model)
- Yersinia pseudotuberculosis serotype O:3 (strain YPIII): hemC (B1JPE6; by sequence model)

Literature: PMID:8687374, PMID:11152419, PMID:1522882, PMID:4847568, PMID:6769048, PMID:8117733

Enzyme classification: EC 2.5.1.61, hydroxymethylbilane synthase
Gene Ontology function: GO:0004418 hydroxymethylbilane synthase activity
Cross-references: M-CSA M0260; EcoCyc OHMETHYLBILANESYN-RXN; MetaCyc OHMETHYLBILANESYN-RXN; Reactome R-HSA-189406.4; KEGG R00084
Rhea entry RHEA:13185. (part 2 of 2)
